Pathway figure: Specification of GABAergic Cortical Interneurons
Paper: Development and specification of GABAergic cortical interneurons. Corey Kelsom, et al. Cell Biosci. 2013;3:19-19. PMC3668182, F2
Automatic matches of the figure's words to Homo sapiens gene names (unchecked): SHH, SST, LHX6, SOX6, LHX8, DLX2, DLX1, ARX, DLX5, DLX6, GSX2, GSX1, NPY

Caption: Specification of GABAergic Cortical Interneurons. With regard to the specification of MGE-derived interneuronal progenitors, several transcription factors play a role. Shh signaling activates Nk×2.1, which is the key transcription factor in specifying PV- and SST-positive interneurons from this region. Lh×6 and Lh×8 are transcription factors that lie downstream of Nk×2.1; they also aid in the specification of PV and SST interneurons (see text). Sox6 lies downstream of both Nkx2.1 and Lhx6/8. The Dlx homeobox family of genes play a key role in specification of CGE-derived cortical interneurons, although they also function to maintain the PV-expressing subset of MGE-derived interneurons (Dlx5 in particular). Arx is a homeobox transcription factor whose expression is directly affected by Dlx genes; Arx seems to play a role in the migration of interneurons to the cortex. Gsx1 and Gsx2 are both required for the specification of cortical interneurons that originate in the CGE. Mash1 is a downstream transcription factor whose absence results in reduced cortical interneuron numbers; it is required for proper function of the Notch ligand Delta1, which, in the Notch signaling pathway, serves to repress neuronal differentiation. The Dlx genes lie further downstream and play a crucial role in CGE-derived interneuron specification. The molecular mechanisms behind POA interneuron specification are unclear, although Nk×2.1 is expressed by interneurons derived from this area. Lh×6 is not expressed by these interneurons. Nk×5.1 was shown to affect the specification of NPY and Reelin interneurons.
